Fxn (MGI:MGI:1096879)
Organism: Mus musculus
Type: Gene Ontology causal activity model

Annotated activities:
- Fxn acts causally upstream of or within oxidative phosphorylation (occurs in adipose tissue) [PMID 17404227]
- Fxn acts causally upstream of or within proprioception [PMID 14985441]
- Fxn acts causally upstream of or within oxidative phosphorylation (occurs in hepatocyte; occurs in liver) [PMID 16278235]
- Fxn acts causally upstream of or within iron-sulfur cluster assembly (occurs in liver) [PMID 17597094]
- Fxn acts causally upstream of or within intracellular iron ion homeostasis (occurs in cardiac muscle tissue; occurs in cardiac muscle cell) [PMID 9405681]
- Fxn acts causally upstream of or within mitochondrion organization (occurs in CNS neuron (sensu Vertebrata); occurs in dorsal root ganglion) [PMID 14985441]
- Fxn acts causally upstream of or within iron-sulfur cluster assembly (occurs in heart) [PMID 17597094]
- Fxn acts causally upstream of or within iron-sulfur cluster assembly (occurs in hepatocyte; occurs in liver) [PMID 16278235]
- Fxn acts causally upstream of or within mitochondrion organization (occurs in cardiac muscle cell; occurs in cardiac muscle tissue) [PMID 9405681]
- Fxn acts causally upstream of or within aerobic respiration [PMID 16278235]
- Fxn acts causally upstream of or within adult walking behavior [PMID 9405681]
- Fxn acts causally upstream of or within negative regulation of multicellular organism growth [PMID 17404227]
- Fxn acts causally upstream of or within negative regulation of organ growth [PMID 9405681]
- Fxn acts causally upstream of or within embryo development ending in birth or egg hatching (results in development of embryo) [PMID 10767347]
Other statements:
- Fxn (located in mitochondrion (part of brain)) [PMID 14651853]
- Fxn (located in mitochondrion (part of heart)) [PMID 14651853]
- Fxn (located in mitochondrion (part of liver)) [PMID 14651853]
- Fxn (located in mitochondrion (part of metanephros)) [PMID 14651853]
- Fxn (located in mitochondrion) [PMID 18614015]